MNXR116895: reaction in the MetaNetX namespace

Reaction: gibberellin A12 + a reduced flavin + O2 = an oxidized flavin + 16alpha, 17-epoxy gibberellin A12 + H2O
Not balanced or not checked.
Compounds:
- gibberellin A12 (MNXM496901; chebi:58627), C20H26O4, charge -2, SMILES C=C1C[C@]23C[C@H]1CC[C@H]2[C@]1(C)CCC[C@@](C)(C(=O)[O-])[C@H]1[C@@H]3C(=O)[O-]
- a reduced flavin (MNXM728238; chebi:62787), C12H11N4O2*, charge 0, SMILES [*]N1C2=CC(C)=C(C)C=C2NC2=C1NC(=O)NC2=O
- O2 (MNXM735438; chebi:15379), O2, charge 0, SMILES O=O
- an oxidized flavin (MNXM729100; chebi:60531), C12H8N4O2*, charge -1, SMILES [*]N1C2=CC(C)=C(C)C=C2N=C2C(=O)[N-]C(=O)N=C21
- 16alpha, 17-epoxy gibberellin A12 (MNXM741712; metacycM:CPD-12353), C20H26O5, charge -2, SMILES C[C@@]12CCC[C@@](C)(C(=O)[O-])[C@H]1[C@H](C(=O)[O-])[C@@]13C[C@@H](CC[C@@H]21)C1(CO1)C3
- H2O (WATER; mnx:WATER), H2O, charge 0, SMILES [H]O[H]
EC numbers: 1.14.14

The same reaction in each source database:
- MetaCyc RXN-11387: gibberellin A12 + a reduced [NADPH-hemoprotein reductase] + dioxygen => 16alpha, 17-epoxy gibberellin A12 + an oxidized [NADPH-hemoprotein reductase] + H2O
